MNXR173786: 15,9'-dicis-phytofluene:plastoquinone oxidoreductase

Reaction: 9,9',15-tri-cis-zeta-carotene + plastoquinol-1 = 15,9'-di-cis-phytofluene + Plastoquinone-1
Mass and charge balanced.
Compounds:
- 9,9',15-tri-cis-zeta-carotene (MNXM1716; chebi:48717), C40H60, charge 0, SMILES CC(C)=CCC/C(C)=C/CC/C(C)=C\C=C\C(C)=C\C=C/C=C(C)/C=C/C=C(/C)CC/C=C(\C)CCC=C(C)C
- plastoquinol-1 (MNXM77048; chebi:16323), C13H18O2, charge 0, SMILES CC(C)=CCC1=C(O)C(C)=C(C)C(O)=C1
- 15,9'-di-cis-phytofluene (MNXM2594; chebi:61990), C40H62, charge 0, SMILES CC(C)=CCC/C(C)=C/CC/C(C)=C\C=C\C(C)=C\C=C/C=C(\C)CC/C=C(\C)CC/C=C(\C)CCC=C(C)C
- Plastoquinone-1 (MNXM723084; chebi:80663), C13H16O2, charge 0, SMILES CC(C)=CCC1=CC(=O)C(C)=C(C)C1=O
EC numbers: 1.3.5.5 (15-cis-phytoene desaturase)

The same reaction in each source database:
- ModelSEED rxn16497 (15,9'-dicis-phytofluene:plastoquinone oxidoreductase; R09654): Plastoquinone + 15,9'-dicis-Phytofluene = Plastoquinol + 9,15,9'-tricis-zeta-Carotene
